L-Leucine (cpd00107) in ModelSEED biochemistry

formula C6H13NO2, charge 0, mass 131.0; SMILES CC(C)C[C@H]([NH3+])C(=O)[O-]; InChIKey ROHFNLRQFUQHCH-YFKPBYRVSA-N

Synonyms: (2S)-2-azaniumyl-4-methylpentanoate; (2S)-alpha-2-Amino-4-methylvaleric acid; (2S)-alpha-2-amino-4-methylvaleric acid; (2S)-alpha-Leucine; (2S)-alpha-leucine; 2-Amino-4-methylvaleric acid; 2-amino-4-methylvaleric acid; L

KEGG C00123; MetaCyc LEU; ChEBI 57427; BiGG leu__L

Formed in:
- H2O + H+ + N(alpha)-Benzyloxycarbonyl-L-leucine => CO2 + L-Leucine + Phenylcarbinol (rxn01854, EC 3.5.1.64)
- H2O [inside] + ATP [inside] + L-Leucine [outside] => ADP [inside] + Phosphate [inside] + H+ [inside] + L-Leucine [inside] (rxn05161, EC 3.6.3.22)
- L-Leucine [outside] + Na+ [outside] <=> L-Leucine [inside] + Na+ [inside] (rxn05240)
- H+ [outside] + L-Leucine [outside] <=> H+ [inside] + L-Leucine [inside] (rxn05243)
- L-Leucine [inside] <=> L-Leucine [outside] (rxn08786)
- H+ [outside] + Leucine [outside] <=> H+ [inside] + L-Leucine [inside] (rxn11119)
- L-Tryptophan + 4MOP <=> L-Leucine + Indolepyruvate (rxn11202)
- L-Tyrosine + 4MOP <=> L-Leucine + p-hydroxyphenylpyruvate (rxn11206)
- L-Phenylalanine + 4MOP <=> L-Leucine + Phenylpyruvate (rxn11209)
- L-Methionine + 4MOP <=> L-Leucine + 4-methylthio 2-oxobutyrate (rxn11346)
- H2O + Ala-Leu <=> L-Alanine + L-Leucine (rxn12643, EC 3.4.13.18)
- H2O + Gly-Leu <=> Glycine + L-Leucine (rxn12845, EC 3.4.11.2)
- H+ [outside] + L-Leucine [inside] <=> H+ [inside] + L-Leucine [outside] (rxn13339)
- H2O + IAA-Leu <=> L-Leucine + Indoleacetate (rxn23828, EC 3.5.1.-)
- H2O + L-ala-L-leu <=> L-Alanine + L-Leucine (rxn30240)
- H2O + Peptide-with-N-terminal-Leucine <=> L-Leucine + N-Terminal amino acid (rxn41417, EC 3.4.11.10)
- H2O + L-leucyl-arginomycin <=> L-Leucine + arginomycin (rxn42668, EC 3.4.13.-)
- H2O + L-leucyl-blasticidin S <=> L-Leucine + Blasticidin S (rxn45595)
- 2 H+ [outside] + 2 L-Leucine [outside] <=> 2 H+ [inside] + 2 L-Leucine [inside] (rxn46214)
- H2O + N-(9Z-octadecenoyl)-L-leucine <=> L-Leucine + Oleate (rxn53133)
- H2O + Angiotensin I => L-Leucine + Angiotensin (1-9) (rxn55481)
- H2O + Neurotensin <=> L-Leucine + neurotensin-(1-12) (rxn55483)
- H2O + Kinetensin <=> L-Leucine + kinetensin-(1-8) (rxn55484)
- H2O + H+ + an N-(fatty acyl)-L-leucine <=> Carboxylic acid + L-Leucine (rxn55628)
- 4MOP + L-Kynurenine => H2O + L-Leucine + Kynurenate (rxn56012)
- 4MOP + L-Kynurenine <=> L-Leucine + 4-(2-Aminophenyl)-2,4-dioxobutanoate (rxn56013)
- L-Arginine [inside] + L-Leucine [outside] + Na+ [outside] <=> L-Arginine [outside] + L-Leucine [inside] + Na+ [inside] (rxn57000)
Consumed in:
- H2O + NAD + L-Leucine <=> NADH + NH3 + H+ + 4MOP (rxn00804, EC 1.4.1.9)
- Acetyl-CoA + L-Leucine <=> CoA + H+ + N-Acetyl-L-leucine (rxn00805, EC 2.3.1.66)
- 2-Oxoglutarate + L-Leucine <=> L-Glutamate + 4MOP (rxn00806, EC 2.6.1.42, 2.6.1.6)
- L-Leucine <=> L-beta-Leucine (rxn00807, EC 5.4.3.7)
- 0.4928 L-Glutamate + 0.7723 Glycine + 0.5051 L-Alanine + 0.6114 L-Lysine + 0.2801 L-Aspartate + 0.3653 L-Arginine + 0.4928 L-Glutamine + 0.4091 L-Serine + 0.2145 L-Methionine + 0.1028 L-Tryptophan + 0.3329 L-Phenylalanine + 0.2097 L-Tyrosine + 0.1073 L-Cysteine + 0.6555 L-Leucine + 0.1546 L-Histidine + 0.3041 L-Proline + 0.2801 L-Asparagine + 0.5807 L-Valine + 0.3526 L-Threonine + 0.5107 L-Isoleucine <=> Protein (rxn05296)
- ATP + L-Leucine + tRNA(Leu) <=> PPi + AMP + H+ + L-Leucyl-tRNA (rxn06441, EC 6.1.1.4)
- ATP + Glycine + L-Leucine <=> ADP + Phosphate + H+ + Gly-Leu (rxn09901)
- ATP + L-Serine + L-Leucine <=> ADP + Phosphate + H+ + Ser-Leu (rxn09902)
- ATP + L-Alanine + L-Leucine <=> ADP + Phosphate + H+ + Ala-Leu (rxn09903)
- ATP + L-Leucine + L-Threonine <=> ADP + Phosphate + H+ + Thr-Leu (rxn09904)
- L-Leucine + 0.02 CDPdiacylglycerol (Saureus) <=> CMP + H+ + 0.02 Phosphatidylleucine_SA2 (rxn10876)
- 430.6 ATP + 3.6 L-Glutamate + 9.2 Glycine + 8.6 L-Alanine + 7.2 L-Lysine + 3.1 L-Aspartate + 4.1 L-Arginine + 6.4 L-Glutamine + 5.1 L-Serine + 2.5 L-Methionine + 1.7 L-Tryptophan + 3.8 L-Phenylalanine + 2.7 L-Tyrosine + 3.4 L-Cysteine + 8.7 L-Leucine + 1.5 L-Histidine + 3.5 L-Proline + 5.9 L-Asparagine + 7.2 L-Valine + 5.6 L-Threonine + 6.1 L-Isoleucine <=> 430.6 ADP + 430.6 Phosphate + 100 PROT (rxn11295)
- L-Leucine => Isovaleric acid (rxn12061)
- 2 NADPH + 2 O2 + 2 H+ + L-Leucine => 3 H2O + 2 NADP + CO2 + 3-Methylbutyraldehyde oxime (rxn14376, EC 1.14.13.-)
- ATP + L-Leucine + LEU-tRNAs <=> PPi + AMP + H+ + Charged-LEU-tRNAs (rxn20029, EC 6.1.1.4)
- ATP + L-Leucine + Jasmonate <=> PPi + AMP + H+ + (-) jasmonic acid L-leucine (rxn20912, EC 6.3.-.-)
- ATP + L-Leucine + Jasmonic-Acids <=> PPi + AMP + H+ + Jasmonoyl-Leucines (rxn20932, EC 6.3.-.-)
- ATP + L-Leucine + Indoleacetate <=> PPi + AMP + H+ + IAA-Leu (rxn23821, EC 6.3.-.-)
- 4 ATP + Ornithine + L-Leucine + L-Proline + L-Valine + (3R)-3-amino-4-phenylbutan-2-one-[NRPS-pcp] <=> 4 PPi + 4 AMP + 4 H+ + 5-amino-2-(2-{[1-(2-amino-3-phenylpropanoyl)pyrrolidin-2-yl]formamido}-3-methylbutanamido)-N-(5-methyl-2-oxohexan-3-yl)pentanamide-[acp] (rxn25765)
- L-Leucine + PD00353 <=> MONOMER0-155 (rxn28620)
- 0.378 L-Glutamate + 0.74 Glycine + 0.624 L-Alanine + 0.38 L-Lysine + 0.417 L-Aspartate + 0.319 L-Arginine + 0.529 L-Serine + 0.372 L-Methionine + 0.272 L-Tryptophan + 0.336 L-Phenylalanine + 0.307 L-Tyrosine + 0.423 L-Leucine + 0.358 L-Histidine + 0.483 L-Proline + 0.474 L-Valine + 0.467 L-Threonine + 0.423 L-Isoleucine + 0.231 L-Cystine <=> Amino acid (rxn31586)
- 1.527 L-Glutamate + 0.044 Glycine + 1.153 L-Alanine + 5.7e-05 L-Lysine + 0.414 L-Aspartate + 0.096 L-Arginine + 0.612 L-Serine + 0.123 L-Methionine + 0.004 L-Tryptophan + 0.313 L-Phenylalanine + 0.244 L-Tyrosine + 1.509 L-Leucine + 0.091 L-Histidine + 0.762 L-Proline + 0.249 L-Valine + 0.175 L-Threonine + 0.464 L-Isoleucine + 0.031 L-Cystine <=> Protein (rxn31601)
- L-Leucine <=> L-Leucine_biomass (rxn34283)
- ATP + L-Leucine + 3-{[(2E)-4-amino-4-oxobut-2-enoyl]amino}-L-alanine <=> ADP + Phosphate + H+ + N-[(2S)-3-{[(2E)-4-amino-4-oxobut-2-enoyl]amino}-2-methylpropanoyl]-L-leucine (rxn40843, EC 6.3.2.47)
- ATP + L-Leucine + demethylblasticidin S <=> ADP + Phosphate + H+ + L-leucyl-demethyl-blasticidin S (rxn40928)
- O2 + 2-Oxoglutarate + L-Leucine => CO2 + Succinate + 4-hydroxy-L-leucine (rxn43286)
- ATP + L-Leucine + AcDMPT-L-Alanyl-PhsB <=> PPi + AMP + H+ (rxn44117)
- ATP + L-Leucine + LEU-tRNAs <=> PPi + AMP (rxn44809, EC 6.1.1.4)
- O2 + 2-Oxoglutarate + L-Leucine => CO2 + Succinate + 5-hydroxy-leucine (rxn46220)
- ATP + L-Leucine + Indoleacetate => PPi + AMP + H+ (rxn46381)
- ATP + L-Leucine + demethylarginomycin <=> ADP + Phosphate + H+ + L-leucyl-demethylarginomycin (rxn46413)
- 10 ATP + L-Leucine + 3 L-Threonine + 6 L-2,4-Diaminobutyrate + 6-methyloctanoyl-CoA => CoA + 10 PPi + 10 AMP + 11 H+ + polymyxin A (rxn46722)
- ATP + L-Leucine + CPD-17922 <=> PPi + AMP + H+ + CPD-17923 (rxn47072)
- NADPH + O2 + L-Methionine + L-Leucine + proto-zwittermicin A-L-alaninyl-[PKS] <=> 2 H2O + NADP + Polyketide-ACP-Proteins + proto-zwittermicin A + pyruvoyl-L-leucyl-L-methionine (rxn47275)
- L-Leucine + Arachidonate <=> H2O + N-(5Z,8Z,11Z,14Z-eicosatetraenoyl)-L-leucine (rxn53150)
- L-Leucine <=> D-Leucine (rxn54659)
- H2O + O2 + L-Leucine => NH3 + H2O2 + 4MOP (rxn54972)
- 8 ATP + 4 S-Adenosyl-L-methionine + 4 L-Leucine + 4 (R)-2-hydroxy-3-methylbutyrate => 8 PPi + 8 AMP + 4 S-Adenosyl-homocysteine + 8 H+ + bassianolide (rxn55228)
- ATP + 9 NADPH + 4 S-Adenosyl-L-methionine + 12 H+ + 8 Malonyl-CoA + L-Leucine => 7 H2O + 9 NADP + 8 CoA + 8 CO2 + PPi + AMP + 4 S-Adenosyl-homocysteine + (5S)-5-(2-methylpropyl)-3-[(2E,6R,8E,10E,12E)-6,8,10,12-tetramethyltetradeca-2,8,10,12-tetraenoyl]-2,5-dihydro-1H-pyrrol-2-one (rxn56280)
- 8 ATP + 4 S-Adenosyl-L-methionine + 4 L-Leucine + 2 D-Lactate + 2 PLCT => 8 PPi + 8 AMP + 4 S-Adenosyl-homocysteine + 8 H+ + PF1022A (rxn56588)
- 8 ATP + 4 S-Adenosyl-L-methionine + 4 L-Leucine + 4 PLCT => 8 PPi + 8 AMP + 4 S-Adenosyl-homocysteine + 8 H+ + PF1022B (rxn56591)
- 8 ATP + 4 S-Adenosyl-L-methionine + 4 L-Leucine + D-Lactate + 3 PLCT => 8 PPi + 8 AMP + 4 S-Adenosyl-homocysteine + 8 H+ + PF1022C (rxn56592)
- 8 ATP + 4 S-Adenosyl-L-methionine + 4 L-Leucine + 3 D-Lactate + PLCT => 8 PPi + 8 AMP + 4 S-Adenosyl-homocysteine + 8 H+ + PF1022D (rxn56593)
- 8 ATP + 4 S-Adenosyl-L-methionine + 4 L-Leucine + 4 D-Lactate => 8 PPi + 8 AMP + 4 S-Adenosyl-homocysteine + 8 H+ + PF1022F (rxn56594)
- Glyoxalate + L-Leucine <=> Glycine + 4MOP (rxn56667)
- 12 ATP + L-Glutamate + L-Lysine + L-Aspartate + Ornithine + L-Phenylalanine + L-Cysteine + L-Leucine + L-Histidine + L-Asparagine + 3 L-Isoleucine => H2O + 12 PPi + 12 AMP + 12 H+ + Bacitracin A (rxn56737)
- O2 + L-Leucine + Reduced flavin <=> H2O + 2 H+ + Flavin + N-hydroxy-L-leucine (rxn58210)
- 2 O2 + L-Leucine + 2 Reduced flavin <=> 3 H2O + CO2 + 2 H+ + 2 Flavin + 3-Methylbutyraldehyde oxime (rxn58328)
- L-Leucine + D-Glucose <=> H2O + N-(1-deoxy-D-fructos-1-yl)-L-leucine (rxn60437)